Type: protein
Organism: Homo sapiens

Targets:
- [this protein] up-regulates the quantity of retinal (small molecule) by chemical modification. PMID 21621639
- [this protein] down-regulates the quantity of retinol (small molecule) by chemical modification. PMID 21621639

Regulator: RDH10
Identifier: Q8IZV5
Protein name: Retinol dehydrogenase 10